A KEGG ortholog group

[Functional classification]
KEGG Orthology (KO) > Brite Hierarchies > Protein families: genetic information processing > Transcription factors
Transcription factors > Prokaryotic type > Helix-turn-helix > MerR family

Name of this ortholog: MerR family transcriptional regulator, heat shock protein HspR
KEGG ortholog K13640
Symbol: hspR

[Genes in model organisms]
Mycobacterium tuberculosis H37Rv: hspR

[Cross-references]
COG: COG0789

[References]
Servant P and Mazodier P. Negative regulation of the heat shock response in Streptomyces. Arch Microbiol 176:237-42 (2001) PMID:11685367 [Streptomyces]
Salerno P et al. The Streptomyces coelicolor dnaK operon contains a second promoter driving the expression of the negative regulator hspR at physiological temperature. Arch Microbiol 188:541-6 (2007) doi:10.1007/s00203-007-0269-y
